MNXR156795: Exchange of GlyHisAsn

Reaction: Glycyl-Histidyl-Asparagine [side 1] = Glycyl-Histidyl-Asparagine [side 2]
Mass and charge balanced. Transport between compartments.
Compounds:
- Glycyl-Histidyl-Asparagine (MNXM744723; biggM:glyhisasn), C12H18N6O5, charge 0, SMILES NCC(=O)N[C@@H](CC1=CNC=N1)C(=O)N[C@H](CC(N)=O)C(=O)O

The same reaction in each source database:
- BiGG EX_glyhisasn_e (Exchange of GlyHisAsn): Glycyl-Histidyl-Asparagine [model boundary] = Glycyl-Histidyl-Asparagine [extracellular]
